The Major Intrinsic Protein (MIP) Family (TC 1.A.8)

Transporter Classification Database family. Class 1: Channels/Pores; subclass 1.A: α-Type Channels. Superfamily: Major Intrinsic Protein (MIP) Superfamily.

The Major Intrinsic Protein (MIP) of the human lens of the eye (Aqp0), after which the MIP family was named, represents about 60% of the protein in the lens cell. In the native form, it is an aquaporin, but during lens development, it becomes proteolytically truncated. The channel, which normally houses 6-9 water molecules, becomes constricted so only three remain, and these are trapped in a closed conformation (Gonen et al., 2004a,b). These truncated tetramers form intercellular adhesive junctions (head to head), yielding a crystalline array that mediates lens formation with cells tightly packed as required to form a clear lens (Gonen and Walz, 2006). Lipids crystallize with the protein (Gonen et al., 2005).

The MIP family is large and diverse, possessing over 100 members that all form transmembrane channels. These channel proteins function in water, small carbohydrate (e.g., glycerol), urea, NH3, CO2, H2O2 and ion transport by energy-independent mechanisms. For example, the glycerol channel, Fpslp of Saccharomyces cerevisiae mediates uptake of arsenite and antimonite (Wysocki et al., 2001). Ion permeability appears to occur through a pathway different than that used for water/glycerol transport and may involve a channel at the 4 subunit interface rather than the channels through the subunits (Saparov et al., 2001). MIP family members are found ubiquitously in bacteria, archaea and eukaryotes. Phylogenetic clustering of the proteins is largely according to phylum of the organisms of origin, but one to three clusters are observed for each phylogenetic kingdom (plants, animals, yeast, bacteria and archaea) (Park and Saier, 1996). One of the plant clusters includes only tonoplast (TIP) proteins, with another includes plasma membrane (PIP) proteins (see below).

The known aquaporins cluster loosely together as do the known glycerol facilitators. MIP family proteins are believed to form aqueous pores that selectively allow passive transport of their solute(s) across the membrane with minimal apparent recognition. Aquaporins selectively transport water (but not glycerol) while glycerol facilitators selectively transport glycerol but not water. Some aquaporins can transport NH3 and CO2. Glycerol facilitators function as solute nonspecific channels, and may transport glycerol, dihydroxyacetone, propanediol, urea and other small neutral molecules in physiologically important processes. Some members of the family, including the yeast Fps1 protein (TC #1.A.8.5.1) and tobacco NtTIPa (TC #1.A.8.10.2) may transport both water and small solutes.

Zardoya and Villalba (2001) have conducted phylogenetic analyses of the MIP family, analyzing 153 homologues. They divided the proteins into six major 'paralogous' groups: (1) GLPs, or glycerol-transporting channel proteins, which include mammalian AQP3, AQP7, and AQP9, several nematode paralogues, a yeast paralogue, and Escherichia coli GLP; (2) AQPs, or aquaporins, which include metazoan AQP0, AQP1, AQP2, AQP4, AQP5, and AQP6; (3) PIPs, or plasma membrane intrinsic proteins of plants, which include PIP1 and PIP2; (4) TIPs, or tonoplast intrinsic proteins of plants, which include αTIP, γTIP, and δTIP; (5) NODs, or nodulins of plants; and (6) AQP8s, or metazoan aquaporin 8 proteins. Of these groups, AQPs, PIPs, and TIPs cluster together as noted above.

In agreement with their divergent sequences, human AQP1-9 have very different physiological functions. They are involved in (1) nephrogenic diabetes insipidus, (2) brain water balance and hearing and (3) salivary secretion (Li and Verkman, 2001).

Several reports of MIP family proteins transporting ions may or may not be physiologically significant. For example, the influx of arsenite and antimonite via the Fps1 protein into yeast cells is well documented (Wysocki et al., 2001). Similarly, these compounds are taken up via aquaporins in Leishmania (Gourbal et al., 2004). Moreover, AQP6 of renal epithelia have been reported to transport anions at low pH (Yasui et al., 1999). Demonstration of the involvement of the cyanobacterial channel protein (TC #1.A.8.4.1) in copper homeostasis suggests that it may transport Cu2+. Finally, Yang et al. (2005) showed that arsenite exists the Mesorhizobium meliloti cell by downhill movement through AqpS (1.A.8.15.1). The physiological functions of many MIP family proteins are unknown.

MIP family channels consist of homotetramers (e.g., GlpF of E. coli; TC #1.A.8.1.1, AqpZ of E. coli; TC #1.A.8.3.1, and MIP or Aqp0 of Bos taurus; TC #1.A.8.8.1). Each subunit spans the membrane six times as putative α-helices and arose from a 3-spanner-encoding genetic element by a tandem, intragenic duplication event. The two halves of the proteins are therefore of opposite orientation in the membrane. However, a well-conserved region between TMSs 2 and 3 and TMSs 5 and 6 dip into the membrane, each loop forming a half TMS.

Several MIPs within all domains of life have been shown to facilitate the diffusion of reduced and non-charged species of the metalloids silicon, boron, arsenic and antimony (Bienert et al., 2008). Metalloids encompass a group of biologically important elements ranging from the essential to the highly toxic. Consequently, all organisms require efficient membrane transport systems to control the exchange of metalloids with the environment. Recent genetic evidence has demonstrated a crucial role for specific MIPs in metalloid homeostasis (Bienert et al., 2008).

The crystal structure of the glycerol facilitator of E. coli was solved at 2.2 Å resolution (Fu et al., 2000). Glycerol molecules line up in single file within the amphipathic channel. In the narrow selectivity filter of the channel, the glycerol alkyl backbone is wedged against a hydrophobic corner, and successive hydroxyl groups form hydrogen bonds with a pair of acceptor and donor atoms. The two conserved D-P-A motifs in the loops between TMSs 2 and 3 and TMSs 5 and 6 form the interface between the two duplicated halves of each subunit. Thus each half of the protein forms 3.5 TMSs surrounding the channel. The structure explains why GlpF is selectively permeable to straight chain carbohydrates, and why water and ions are excluded. Aquaporin-1 (AQP1) and the bacterial glycerol facilitator, GlpF can transport O2, CO2, NH3, glycerol, urea, and water to varying degrees. For small solutes permeating through AQP1, a remarkable anticorrelation between permeability and solute hydrophobicity was observed whereas the opposite trend was observed for permeation through the membrane (Hub and Groot, 2008). AQP1 is thus a selective filter for small polar solutes, whereas GlpF is highly permeable to small solutes and less permeable to larger solutes.

Aquaporin-1 (Aqp1) from the human red blood cell has been solved by x-ray crystallography to 3.8 Å resolution (Murata et al., 2000). The aqueous pathway is lined with conserved hydrophobic residues that permit rapid water transport. Water selectivity is due to a constriction of the inner pore diameter to about 3 Å over the span of a single residue, superficially similar to that in the glycerol facilitator of E. coli.

AqpZ, a homotetramer (tAqpZ) of four water-conducting channels that facilitate rapid water movements across the plasma membrane of E. coli, has been solved to 3.2 Å resolution. All channel-lining residues in the four monomeric channels are found orientated in nearly identical positions with one marked exception at the narrowest channel constriction, where the side chain of a conserved Arg-189 adopts two distinct conformational orientations. In one of the four monomers, the guanidino group of Arg-189 points toward the periplasmic vestibule, opening up the constriction to accommodate the binding of a water molecule through a tridentate H-bond. In the other three monomers, the Arg-189 guanidino group bends over to form an H-bond with carbonyl oxygen of Thr-183 occluding the channel. Therefore, the tAqpZ structure reveals two distinct Arg-189 conformations associated with water permeation through the channel constrictions. Alternating between the two Arg-189 conformations disrupts continuous flow of water, thus regulating the open probability of the water pore. Further, the difference in Arg-189 displacements is correlated with a strong electron density found between the first transmembrane helices of two open channels, suggesting that the observed Arg-189 conformations are stabilized by asymmetrical subunit interactions in tAqpZ (Jiang et al., 2006).

The 3-D structures of the open and closed forms of plant aquaporins, PIP1 and PIP2, have been solved (Törnroth-Horsefield et al., 2006). In the closed conformation, loop D caps the channel from the cytoplasm and thereby occludes the pore. In the open conformation, loop D is displaced up to 16 Å, and this movement opens a hydrophobic gate blocking the channel entrance from the cytoplasm. These results reveal a molecular gating mechanism which appears conserved throughout all plant plasma membrane aquaporins. In plants it regulates water intake/export in response to water availability and cytoplasmic pH during anoxia (Törnroth-Horsefield et al., 2006).

The transport reaction for channel proteins of the MIP family is:

H2O (out) H2O (in) (e.g., aquaporins) or

solute (out) solute (in) (e.g., glycerol facilitators).